Causal activity model. Organism: Danio rerio.

1. alkylglycerophosphoethanolamine phosphodiesterase activity, enabled by enpp2 [direct assay: PMID 30629186]

Gene products: enpp2

Model: lysophospholipase activity enabled by enpp2 (D. rerio)